Organism: Shewanella putrefaciens (strain CN-32 / ATCC BAA-453)

Member: tRNA (guanine-N(7)-)-methyltransferase, gene trmB (Sputcn32_2699), UniProt A4Y8Y5, EC 2.1.1.33
  guanosine(46) in tRNA + S-adenosyl-L-methionine = N(7)-methylguanosine(46) in tRNA + S-adenosyl-L-homocysteine [RHEA:42708]
  Evidence for the pathway: by sequence model

Pathway: N(7)-methylguanine-tRNA biosynthesis (trna modification) in Shewanella putrefaciens (strain CN-32 / ATCC BAA-453).
